One subsystem of OptFlux repository model iAC560, a genome-scale metabolic model of Leishmania major strain Friedlin: 7 reactions and 8 genes.

1. alanine racemase, EC 5.1.1.1
   L Alanine ⇌ D Alanine  (cytosol)
   Genes: LmjF23.1480

2. Alanyl-tRNA synthetase, EC 6.1.1.7
   L Alanine + ATP + tRNA Ala HOX → L Alanyl tRNA Ala + AMP + Diphosphate  (cytosol)
   Genes: LmjF22.1540

3. L-asparaginase (glycosome), EC 3.5.1.1
   L Asparagine + H2O → L Aspartate + Ammonium  (glycosome)
   Genes: LmjF36.4430

4. L-asparaginase, EC 3.5.1.1
   L Asparagine + H2O → L Aspartate + Ammonium  (cytosol)
   Genes: LmjF15.0390

5. asparagine synthetase, EC 6.3.1.1
   L Aspartate + ATP + Ammonia → ADP + L Asparagine + Phosphate  (cytosol)
   Genes: LmjF26.0830

6. Asparaginyl-tRNA synthetase, EC 6.1.1.22
   L Asparagine + ATP + tRNA Asn HOX → AMP + L Asparaginyl tRNA Asn + Diphosphate  (cytosol)
   Genes: LmjF34.2340

7. Aspartyl-tRNA synthetase, EC 6.1.1.12
   L Aspartate + ATP + tRNA Asp HOX → AMP + L Aspartyl tRNA Asp + Diphosphate  (cytosol)
   Genes: LmjF21.0895 or LmjF30.0460

Subsystem: *Alanine and Aspartate Metabolism